Reaction: H2O + Ubiquitin-AMC <-> Ubiquitin + 7-Amino-4-methylcoumarin (SABIO-RK)
MetaNetX Reaction: MNXR131886

Homo sapiens: ubiquitinyl hydrolase 1 (EC 3.4.19.12), UCHL1 (P09936). Source: Substrate Recognition and Catalysis by UCH-L1 (PMID 17144664).
  - Ubiquitin-AMC + H2O => Ubiquitin + 7-Amino-4-methylcoumarin; rate law Michaelis-Menten; pH 7.6, 25 °C; kcat 0.02 s^-1, kcat/Km(Ubiquitin-AMC) 5.1e+05 M^-1 s^-1, concentration(Ubiquitin-AMC) 3e-08 M, concentration(unknown compound) 1e-09 to 1e-06 M, Km(Ubiquitin-AMC) 4e-08 M
Homo sapiens: ubiquitinyl hydrolase 1 (EC 3.4.19.12), UCHL3 (P15374). Source: Substrate Recognition and Catalysis by UCH-L1 (PMID 17144664).
  - Ubiquitin-AMC + H2O => 7-Amino-4-methylcoumarin + Ubiquitin; rate law Michaelis-Menten; pH 7.6, 25 °C; concentration(Ubiquitin-AMC) 2e-08 M, Km(Ubiquitin-AMC) 2e-08 M, kcat/Km(Ubiquitin-AMC) 2.773e+08 M^-1 s^-1, concentration(unknown compound) 2e-12 to 2e-09 M, kcat 5.9 s^-1
Homo sapiens: ubiquitinyl hydrolase 1 (EC 3.4.19.12), USP17L2 (Q6R6M4). Source: X-ray Structure and Enzymatic Activity Profile of a Core Papain-like Protease of MERS Coronavirus with utility for structure-based drug design (PMID 28079137).
  - H2O + Ubiquitin-AMC => Ubiquitin + 7-Amino-4-methylcoumarin; inhibited by 8-Trifluoromethyladenine; rate law Inhibition; pH 7.5, 25 °C; Hill coefficient(8-Trifluoromethyladenine) 2.2 ± 0.3, concentration(Ubiquitin-AMC) 5e-07 M, IC50(8-Trifluoromethyladenine) 2.7e-06 ± 2e-07 M
Homo sapiens: ubiquitinyl hydrolase 1 (EC 3.4.19.12), USP7 (Q93009). Source: X-ray Structure and Enzymatic Activity Profile of a Core Papain-like Protease of MERS Coronavirus with utility for structure-based drug design (PMID 28079137).
  - Ubiquitin-AMC + H2O => Ubiquitin + 7-Amino-4-methylcoumarin; inhibited by 8-Trifluoromethyladenine; rate law Inhibition; pH 7.5, 25 °C; concentration(Ubiquitin-AMC) 5e-07 M, Hill coefficient(8-Trifluoromethyladenine) 3.7 ± 1.5, IC50(8-Trifluoromethyladenine) 3.8e-06 ± 8e-07 M
Homo sapiens: ubiquitinyl hydrolase 1 (EC 3.4.19.12), USP28 (Q96RU2). Source: X-ray Structure and Enzymatic Activity Profile of a Core Papain-like Protease of MERS Coronavirus with utility for structure-based drug design (PMID 28079137).
  - Ubiquitin-AMC + H2O => Ubiquitin + 7-Amino-4-methylcoumarin; inhibited by 8-Trifluoromethyladenine; rate law Inhibition; pH 7.5, 25 °C; Hill coefficient(8-Trifluoromethyladenine) 2.2 ± 0.1, IC50(8-Trifluoromethyladenine) 4e-06 ± 2e-07 M, concentration(Ubiquitin-AMC) 5e-07 M
Middle East respiratory syndrome-related coronavirus: ubiquitinyl hydrolase 1 (EC 3.4.19.12), 1a (K9N638), rep (K9N7C7). Source: Thiopurine analogs and mycophenolic acid synergistically inhibit the papain-like protease of Middle East respiratory syndrome coronavirus (PMID 25542975).
  - H2O + Ubiquitin-AMC => 7-Amino-4-methylcoumarin + Ubiquitin; inhibited by Mycophenolic acid
Middle East respiratory syndrome-related coronavirus: ubiquitinyl hydrolase 1 (EC 3.4.19.12), 1a (K9N638), rep (K9N7C7). Source: X-ray Structure and Enzymatic Activity Profile of a Core Papain-like Protease of MERS Coronavirus with utility for structure-based drug design (PMID 28079137).
  - Ubiquitin-AMC + H2O => 7-Amino-4-methylcoumarin + Ubiquitin; rate law Michaelis-Menten; recombinant; pH 7.5, 25 °C; kcat 0.3467 ± 0.008333 s^-1, concentration(Ubiquitin-AMC) 8e-08 to 3e-05 M, Km(Ubiquitin-AMC) 4.4e-06 ± 4e-07 M, concentration(unknown compound) 1.3e-09 to 5.2e-09 M, kcat/Km(Ubiquitin-AMC) 8e+04 ± 6667 M^-1 s^-1
Middle East respiratory syndrome-related coronavirus: ubiquitinyl hydrolase 1 (EC 3.4.19.12), rep (K9N7C7), 1a (K9N638). Source: Thiopurine analogs and mycophenolic acid synergistically inhibit the papain-like protease of Middle East respiratory syndrome coronavirus (PMID 25542975).
  - Ubiquitin-AMC + H2O => 7-Amino-4-methylcoumarin + Ubiquitin; inhibited by 6-Mercaptopurine
  - H2O + Ubiquitin-AMC => 7-Amino-4-methylcoumarin + Ubiquitin; inhibited by Thioguanine
Middle East respiratory syndrome-related coronavirus: ubiquitinyl hydrolase 1 (EC 3.4.19.12), rep (K9N7C7), 1a (K9N638). Source: X-ray Structure and Enzymatic Activity Profile of a Core Papain-like Protease of MERS Coronavirus with utility for structure-based drug design (PMID 28079137).
  - Ubiquitin-AMC + H2O => Ubiquitin + 7-Amino-4-methylcoumarin
  values for wildtype PLpro (aa 1484-1802), pH 7.5, 25.0 °C: Km(Ubiquitin-AMC) 4.4e-06 M, kcat(Ubiquitin-AMC) 0.3467 s^-1, kcat/Km(Ubiquitin-AMC) 8e+04 M^-1 s^-1
  values for mutant PLpro-deltaUbl2-domain (aa 1545-1801), pH 7.5, 25.0 °C: Km(Ubiquitin-AMC) 4.6e-06 M, kcat(Ubiquitin-AMC) 0.3567 s^-1, kcat/Km(Ubiquitin-AMC) 7.833e+04 M^-1 s^-1
Mus musculus: ubiquitinyl hydrolase 1 (EC 3.4.19.12), Uchl1 (Q9R0P9). Source: Ubiquitin carboxy-terminal hydrolase L1 binds to and stabilizes monoubiquitin in neuron (PMID 12913066).
  - H2O + Ubiquitin-AMC => Ubiquitin + 7-Amino-4-methylcoumarin; tissue neuron; rate law Michaelis-Menten; recombinant; 25 °C; kcat 0.02 s^-1, kcat/Km(Ubiquitin-AMC) 1.3e+05 M^-1 s^-1, concentration(unknown compound) 5e-09 M, Km(Ubiquitin-AMC) 1.6e-07 M
  - Ubiquitin-AMC + H2O => Ubiquitin + 7-Amino-4-methylcoumarin; tissue neuron; rate law Product inhibition; recombinant; 25 °C; concentration(unknown compound) 5e-09 M, Ki(Ubiquitin) 3.3e-06 M
SARS coronavirus: enzyme, 1a (P0C6U8), rep (P0C6X7). Source: Tanshinones as selective and slow-binding inhibitors for SARS-CoV cysteine proteases (PMID 22884354).
  - H2O + Ubiquitin-AMC => 7-Amino-4-methylcoumarin + Ubiquitin; inhibited by Tanshinone I
  - H2O + Ubiquitin-AMC => Ubiquitin + 7-Amino-4-methylcoumarin; inhibited by Dihydrotanshinone I
  - Ubiquitin-AMC + H2O => 7-Amino-4-methylcoumarin + Ubiquitin; inhibited by Rosmariquinone
SARS coronavirus: enzyme, rep (P0C6X7), 1a (P0C6U8). Source: Tanshinones as selective and slow-binding inhibitors for SARS-CoV cysteine proteases (PMID 22884354).
  - Ubiquitin-AMC + H2O => 7-Amino-4-methylcoumarin + Ubiquitin; inhibited by Tanshinone IIB
  - H2O + Ubiquitin-AMC => Ubiquitin + 7-Amino-4-methylcoumarin; inhibited by Cryptotanshinone
SARS coronavirus: ubiquitinyl hydrolase 1 (EC 3.4.19.12), rep (P0C6X7), 1a (P0C6U8). Source: Inhibitor recognition specificity of MERS-CoV papain-like protease may differ from that of SARS-CoV. Version 3 (PMID 25746232).
  - Ubiquitin-AMC + H2O => 7-Amino-4-methylcoumarin + Ubiquitin; inhibited by N-(1,3-Benzodioxol-5-ylmethyl)-1-[(1R)-1-naphthalen-1-ylethyl]piperidine-4-carboxamide
Also curated for: SARS coronavirus EC 3.4.22.n14 (PMID 22884354).